Glycolysis / Gluconeogenesis in an organism that the file does not name
Subsystem of OptFlux repository model iBP722, a genome-scale metabolic model of an organism that the file does not name. It holds 13 reactions and 18 genes.
The model file names no subsystems; reactions are grouped by the subsystem or pathway that their identifiers have in BiGG, VMH, KEGG or MetaCyc, so a group may be only a fragment of its pathway.

- D-Glucose + ATP <=> D-Glucose 6-phosphate + ADP in the cytosol. ATP:D-glucose 6-phosphotransferase (EC 2.7.1.2), encoded by Asuc_1504 or Asuc_0131.
- D-Glucose 6-phosphate <=> D-Fructose 6-phosphate in the cytosol. D-glucose-6-phosphate aldose-ketose-isomerase (EC 5.3.1.9), encoded by Asuc_1425.
- D-Fructose 6-phosphate + ATP => ADP + D-Fructose 1,6-bisphosphate in the cytosol. ATP:D-fructose-6-phosphate 1-phosphotransferase (EC 2.7.1.11), encoded by Asuc_0687.
- D-Fructose 1,6-bisphosphate <=> D-Glyceraldehyde 3-phosphate + Glycerone phosphate in the cytosol. D-fructose-1,6-bisphosphate D-glyceraldehyde-3-phosphate-lyase (glycerone-phosphate-forming) (EC 4.1.2.13), encoded by Asuc_0536.
- D-Glyceraldehyde 3-phosphate <=> Glycerone phosphate in the cytosol. D-glyceraldehyde-3-phosphate aldose-ketose-isomerase (EC 5.3.1.1), encoded by (Asuc_1575 or Asuc_0677) or Asuc_1601.
- Orthophosphate + D-Glyceraldehyde 3-phosphate + NAD+ <=> NADH + 3-Phospho-D-glyceroyl phosphate + H+ in the cytosol. D-glyceraldehyde-3-phosphate:NAD+ oxidoreductase (phosphorylating) (EC 1.2.1.12), encoded by Asuc_1027.
- ATP + 3-Phospho-D-glycerate <=> 3-Phospho-D-glyceroyl phosphate + ADP in the cytosol. ATP:3-phospho-D-glycerate 1-phosphotransferase (EC 2.7.2.3), encoded by Asuc_0535.
- Water + D-Fructose 1,6-bisphosphate => D-Fructose 6-phosphate + Orthophosphate in the cytosol. D-Fructose-1,6-bisphosphate 1-phosphohydrolase (EC 3.1.3.11), encoded by Asuc_1073 or Asuc_0394.
- D-Glucose 1-phosphate + ATP => Diphosphate + ADP-glucose in the cytosol. ATP:alpha-D-glucose-1-phosphate adenylyltransferase (EC 2.7.7.27), encoded by Asuc_1354.
- ADP-glucose => Glycogen + ADP + H+ in the cytosol. Glycogen synthase (ADPGlc) (EC 2.4.1.21), encoded by Asuc_1352 or Asuc_1355.
- 2-Phospho-D-glycerate <=> Phosphoenolpyruvate + Water in the cytosol. 2-phospho-D-glycerate hydro-lyase (phosphoenolpyruvate-forming) (EC 4.2.1.11), encoded by Asuc_2051.
- Phosphoenolpyruvate + ADP => ATP + Pyruvate in the cytosol. ATP:pyruvate 2-O-phosphotransferase (EC 2.7.1.40), encoded by Asuc_1171.
- 2-Phospho-D-glycerate <=> 3-Phospho-D-glycerate in the cytosol. D-phosphoglycerate 2,3-phosphomutase (EC 5.4.2.11), encoded by Asuc_0572.

Genes: Asuc_1504, Asuc_0131, Asuc_1352, Asuc_1355, Asuc_1027, Asuc_1354, Asuc_2051, Asuc_0687, Asuc_1425, Asuc_0535, Asuc_0572, Asuc_1575, Asuc_0677, Asuc_1601, Asuc_0536, Asuc_1073, Asuc_0394, Asuc_1171